C5-branched dibasic acid metabolism in Yarrowia lipolytica CLIB122
Subsystem of OptFlux repository model iYali4, a genome-scale metabolic model of Yarrowia lipolytica CLIB122. It holds 1 reaction and 2 genes.

reaction | equation | compartment | EC | gene rule | PMID
itaconate-CoA ligase (ADP-forming) | ATP_C10H16N5O13P3 + coenzyme A_C21H36N7O16P3S + itaconate_C5H6O4 <=> phosphate_H3O4P + ADP_C10H15N5O10P2 + itaconyl-CoA_C26H40N7O19P3S | mitochondrion | 6.2.1.5 | YALI0D04741g and YALI0E24013g | -

Genes: YALI0D04741g, YALI0E24013g